RGS9 (regulator of G-protein signaling 9)
Signalling relations curated in SPIKE. Organism: Homo sapiens.

Interacts with: GNB5 [PMID 10051575]